Type: complex
Organism: Homo sapiens

Curated causal relations that act on it:
- ADM (Pro-adrenomedullin) up-regulates the activity of [this complex] by binding.
  Evidence (PMID 12196109; Homo sapiens): Adrenomedullin is a vascular tissue peptide and a member of the calcitonin family of peptides, which includes calcitonin, calcitonin-gene-related peptide (CGRP) and amylin. Its many biological actions are mediated via CGRP type 1 (CGRP(1)) receptors and by specific adrenomedullin receptors. Although the pharmacology of these receptors is distinct, they are both represented in molecular terms by the type II family G-protein-coupled receptor, calcitonin-receptor-like receptor (CRLR). The specificity here is defined by co-expression of receptor-activity-modifying proteins (RAMPs). CGRP(1) receptors are represented by CRLR and RAMP1, and specific adrenomedullin receptors by CRLR and RAMP2 or 3.
- CALCRL (Calcitonin gene-related peptide type 1 receptor) is a component of [this complex].
  Evidence (PMID 12196109; Homo sapiens): Adrenomedullin is a vascular tissue peptide and a member of the calcitonin family of peptides, which includes calcitonin, calcitonin-gene-related peptide (CGRP) and amylin. Its many biological actions are mediated via CGRP type 1 (CGRP(1)) receptors and by specific adrenomedullin receptors. Although the pharmacology of these receptors is distinct, they are both represented in molecular terms by the type II family G-protein-coupled receptor, calcitonin-receptor-like receptor (CRLR). The specificity here is defined by co-expression of receptor-activity-modifying proteins (RAMPs). CGRP(1) receptors are represented by CRLR and RAMP1, and specific adrenomedullin receptors by CRLR and RAMP2 or 3.
- RAMP2 (Receptor activity-modifying protein 2) is a component of [this complex].
  Evidence (PMID 12196109; Homo sapiens): Adrenomedullin is a vascular tissue peptide and a member of the calcitonin family of peptides, which includes calcitonin, calcitonin-gene-related peptide (CGRP) and amylin. Its many biological actions are mediated via CGRP type 1 (CGRP(1)) receptors and by specific adrenomedullin receptors. Although the pharmacology of these receptors is distinct, they are both represented in molecular terms by the type II family G-protein-coupled receptor, calcitonin-receptor-like receptor (CRLR). The specificity here is defined by co-expression of receptor-activity-modifying proteins (RAMPs). CGRP(1) receptors are represented by CRLR and RAMP1, and specific adrenomedullin receptors by CRLR and RAMP2 or 3.

Regulated entity: Adrenomedullin receptor AM1 complex
Identifier: SIGNOR-C664
Members: RAMP2, CALCRL